Pathway: riboflavin biosynthesis
Organism: Prochlorococcus marinus (strain MIT 9515)

Class: Cofactor biosynthesis

Sub-pathway: riboflavin from 2-hydroxy-3-oxobutyl phosphate and 5-amino-6-(D-ribitylamino)uracil
Step 1 of 2: 6,7-dimethyl-8-ribityllumazine synthase, gene ribH (P9515_18331), UniProt A2BZ29, EC 2.5.1.78
  (2S)-2-hydroxy-3-oxobutyl phosphate + 5-amino-6-(D-ribitylamino)uracil = 6,7-dimethyl-8-(1-D-ribityl)lumazine + phosphate + 2 H2O + H(+) [RHEA:26152]
  Evidence for the pathway: by sequence model
